OptFlux repository model AraGEM: Nitrobenzene degradation
Organism: Arabidopsis thaliana
2 reactions and 12 genes.

1. threonine aldolase family protein, EC 4.1.2.-
   cis-4-(1'-Hydroxynaphth-2'-yl)-2-oxobut-3-enoate + H2O_c -> 1-Hydroxy-2-naphthaldehyde + Pyruvate_c  (cytosol)
   Genes: THA2 [AT3G04520] or HPL1 [AT4G15440]

2. protein arginine N-methyltransferase family protein, EC 2.1.1.-
   1-Phenanthrol + CH3-R -> 1-Methoxyphenanthrene + R  (cytosol)
   Genes: AT1G50000 or PRMT1A [AT2G19670] or DIM1A [AT2G47420] or AT3G13180 or PRMT6 [AT3G20020] or AT3G27180 or PRMT7 [AT4G16570] or PRMT11 [AT4G29510] or AT5G57300 or DIM1B [AT5G66360]

Genes: THA2, HPL1, AT1G50000, PRMT1A, DIM1A, AT3G13180, PRMT6, AT3G27180, PRMT7, PRMT11, AT5G57300, DIM1B